Possible Homo sapiens genes, matched automatically to the figure's text: MST1, CDK7, POLL, POLI

Caption: Targeting CDK7 for treating Yap/Taz-driven cancer. (A) A conserved role of CDK7/CRL4DCAF12 in the regulation of nuclear Yki/Yap/Taz. CDK7 phosphorylates Yki/Yap/Taz to prevent its binding to CRL4DCAF12, thereby stabilizing Yki/Yap/Taz in the nucleus. (B, top) Yap/Taz/TEAD binds superenhancers together with other transcriptional factors (X, Y, etc.) to drive the expression of genes essential for tumor growth. (Bottom) CDK7 inhibitor THZ1 blocks tumor growth by inhibiting both Yap/Taz and Pol II in Yap/Taz-driven cancer.
Paper: CDK7 regulates organ size and tumor growth by safeguarding the Hippo pathway effector Yki/Yap/Taz in the nucleus. Yong Suk Cho, et al. Genes Dev. 2020 Jan 1;34(1-2):53-71. PMC6938674, F8
Pathway figure: Targeting CDK7 for treating Yap/Taz-driven cancer
